Thermodynamics of the reactions of dTDP-4-amino-4,6-dideoxy-D-glucose transaminase (EC 2.6.1.33), NIST TECRDB

dTDP-4-amino-4,6-dideoxy-D-glucose(aq) + 2-oxoglutarate(aq) = dTDP-4-dehydro-6-deoxy-D-glucose(aq) + L-glutamate(aq)
  Matsuhashi M.; Strominger J.L.; Methods Enzymol.; 8 317 (1966). Method: spectrophotometry. Buffer: phosphate (0.12 mol dm-3).
  - K' 2, T 310.15 K, pH 7, rating B